# The OmpO Outer Membrane Porin (OmpO) Family (TC 1.B.86)

Transporter Classification Database family. Class 1: Channels/Pores; subclass 1.B: β-Barrel Porins. 6 transport systems.

1.B.86.1.1  OmpO family porin of an unclassified Stenotrophomonas species of 190 aas with 1 N-terminal TMS.
  Example: OmpO porin of an unclassified Stenotrophomonas
  Protein: WP_392923607.1 - MULTISPECIES: OmpO family porin - unclassified Stenotrophomonas - 1 TMS

1.B.86.1.2  OmpO family porin of 198 aas and 1 N-terminal TMS.
  Example: OmpO of Xanthomonas fragariae
  Protein: WP_002809864.1 - OmpO family porin - Xanthomonas fragariae - 1 TMS

1.B.86.1.3  Outer membrane beta-barrel protein of 218 aas and 1 N-terminal TMS.
  Example: OmpO of Lysobacter auxotrophicus
  Protein: WP_281780324 - WP_281780324.1 outer membrane beta-barrel protein - Lysobacter auxotrophicus - 1 TMS

1.B.86.1.4  Outer membrane beta-barrel protein, OmpO, of 213 aas and 1 N-terminal TMS.
  Example: OmpO of Vulcaniibacterium thermophilum
  Protein: WP_186760910.1 - outer membrane beta-barrel protein - Vulcaniibacterium thermophilum - 1 TMS

1.B.86.1.5  OmpO Porin family outer membrane protein of 198 aas and 1 N-terminal TMS as well as 1 C-terminal TMS.
  Example: OmpO of Idiomarina xiamenensis
  Protein: K2KHM0 - Porin family outer membrane protein - Idiomarina xiamenensis 10-D-4 - 1 TMS

1.B.86.1.6  Porin of 194 aas and 10 transmembrane β-strands, Omp1X (Park et al. 2014).
  Example: Porin of Xanthomonas oryzae [Proteobacteria]
  Protein: B2SKA7 - Uncharacterized protein - Xanthomonas oryzae pv. oryzae (strain PXO99A)